Proposed inhibition of SARS-CoV-2 entry/replication by intervention at the NPC1 pathway
Potential COVID-19 therapeutics from a rare disease: weaponizing lipid dysregulation to combat viral infectivity. Stephen L. Sturley, et al. J Lipid Res. 2020 Jul;61(7):972-982. PMC7328045, F1

Proposed inhibition of SARS-CoV-2 entry/replication by intervention at the NPC1 pathway. Early entry of SARS-CoV-2 into the host cell is mediated by the serine protease, TMPRSS2 (green), which proteolytically primes the viral S protein upon binding to ACE2 (dark gray) at the PM. This releases the virion into the cytoplasm. Alternatively, for late viral entry, SARS-CoV-2 is endocytosed in a clathrin- and/or caveolin-mediated manner from the PM into the host cell. The cysteine protease, cathepsin (purple), cleaves the viral S protein prior to release of the viral nucleocapsid from the LE/L into the cytoplasm. The virus hijacks host-cell machinery to form the replication and transcription complex (RTC) and DMVs where genomic RNA and subgenomic RNA (red, light gray, black, dark blue) are synthesized. Genomic RNA is replicated, and structural and accessory proteins are processed at the ER, before viral assembly at the ER-Golgi intermediate compartment (ERGIC), and bud from the Golgi into vesicles. Finally, the virus is released from the host cell by exocytosis. Under normal conditions, cholesteryl ester in LDL particles (orange) enters the cell by receptor-mediated endocytosis, is hydrolyzed to cholesterol (yellow) in the LE/L where it binds NPC1 (bright blue) and is transported to other organelles (e.g., PM, ER, ERGIC, Golgi). Inhibiting NPC1 (NPC1 inhibitors or the action of NP-C disease mimetics, solid red line) leads to lipid accumulation in the LE/L and, subsequently, 1) depletion of levels of cholesterol in the cell, affecting viral binding and priming, 2) impairment of LE/L pH and protease activity, 3) occurrence of dysregulation at LE/L-ER MCSs, and 4) impairment of endocytosis and exocytosis; overall impeding viral infectivity, replication, assembly, and release (dotted red line).

Candidate Homo sapiens genes, from OCR of the figure and alias matching: ACE2, TMPRSS2, NPC1
